Pathway figure: Metastatic brain metastasis
Paper: Metastatic brain tumors: from development to cutting‐edge treatment. Guilong Tanzhu, et al. MedComm (2020). 2025 Jan;6(1). PMC11661909, F4
Text mining of the figure suggests these Homo sapiens genes: FSCN1, RAC1, CERS1, HLA-G, CD44, PMS2, EGFR, STAT3, CTNNB1, BRD4, KDM6A, MMP3, CXCR4, MSLN, JUN, RET, MUC1, ICAM1, DOCK4, ENPP1, PDGFRA

Caption: Mechanism of metastatic brain metastasis. (A‐B) Break away from the original tumor and break through the extracellular matrix. (A) Lung cancer. (A①) Genes such as RAC1, PMS2, MUC5AC regulate ECM, metabolism, tumorigenesis, and angiogenesis to promote brain metastasis. (A②) Hypoxia stimulates the RASSF1A/kinase Hippo pathway, exacerbating the formation of brain metastasis. (A③) EGFR mutation promotes brain metastasis through ERK1/2–E2F1–WNT5A. (A④) LGALS8–AS1 targets miR‐885‐3p to mediate the expression of FSCN1, ultimately leading to the formation of brain metastasis. (A⑤) HLA‐G expression is increased, and it acts on adjacent tumor cells through SPAG9/STAT3 to promote their self‐renewal ability and growth. (A⑥) CD44+ lung cancer stem cells derive vascular pericytes, form metastatic niches, and migrate across the endothelium by mediated GPR124. (A⑦) Nicotine induces neutrophils to produce exosomal miR‐4466, promoting stemness and invasion properties of lung cancer cells. (B) Breast cancer. (B①) Hyal‐1 produces hydrogel to wrap and promote tumor cells growth. (B②) Lipocalin‐2 regulates MMP9 and exerts various functions such as angiogenesis, ECM reconstruction, BBB disruption, and tumorigenesis. (B③) The loss of Kmt2c/Kmt2d promotes tumor growth through the H3K27me3–KDM6A–MMP3 axis. (B④) High expression of NDRG1 is associated with stemness and promotes tumor growth. (C) Extravasation through blood–brain barrier. (C①‐②) Lung cancer. (C①) MSLN‐overexpressing cells achieve brain metastasis by enhancing the ability to penetrate the BBB. Mechanistically, MSLN facilitates the expression and activation of MET through the c‐Jun N‐terminal kinase (JNK) signaling pathway. (C②) Exosomal LncRNA LINC01356 and miR‐375‐3p derived from brain metastatic cells, as well as Lnc–MMP2‐2‐overexpressing or CXCR4+ tumor cells, promote the occurrence of brain metastasis by inhibiting the tight junctions of the BBB (including Claudin‐5, Occulin, and ZO‐1). (C③‐⑤) Breast cancer. (C③‐⑤) Tumor cells enhance BBB adhesion through RET, MUC1, VCAM1, VLA‐4, ICAM1/2, and secretion of exosomes. Meanwhile, the EGFR–DOCK4–RAC1 axis regulates cell morphology and facilitates their passage through the BBB. (C⑥) Tumor cells and pericytes promote vascular leakage and metastasis by mimicking angiogenesis through PDGFRβ and PDGF–BB
